Curated chemical-gene interactions, Comparative Toxicogenomics Database
Organism: Mugil cephalus

Interactions in context:
- [the compound co-treated with Copper co-treated with Lead co-treated with Chromium co-treated with Polychlorinated Biphenyls co-treated with DDT] results in increased activity of CAT protein (PMID 15642630)
- [the compound co-treated with Copper co-treated with Lead co-treated with Chromium co-treated with Polychlorinated Biphenyls co-treated with DDT] results in increased activity of SOD1 protein (PMID 15642630)
- [the compound co-treated with Copper co-treated with Lead co-treated with Chromium co-treated with Polychlorinated Biphenyls co-treated with DDT] results in increased activity of SOD2 protein (PMID 15642630)

Compound: Zinc (MeSH D015032)
